Organism: Shewanella sediminis (strain HAW-EB3)

Sub-pathway: ADP-L-glycero-beta-D-manno-heptose from D-glycero-beta-D-manno-heptose 7-phosphate
Step 1 of 4: Bifunctional protein HldE, gene hldE (Ssed_3812), UniProt A8FZZ3, EC 2.7.1.167, 2.7.7.70
  D-glycero-beta-D-manno-heptose 7-phosphate + ATP = D-glycero-beta-D-manno-heptose 1,7-bisphosphate + ADP + H(+) [RHEA:27473]
  D-glycero-beta-D-manno-heptose 1-phosphate + ATP + H(+) = ADP-D-glycero-beta-D-manno-heptose + diphosphate [RHEA:27465]
  Function: Catalyzes the phosphorylation of D-glycero-D-manno-heptose 7-phosphate at the C-1 position to selectively form D-glycero-beta-D-manno-heptose-1,7-bisphosphate.
  Function: Catalyzes the ADP transfer from ATP to D-glycero-beta-D-manno-heptose 1-phosphate, yielding ADP-D-glycero-beta-D-manno-heptose.
  Evidence for the pathway: by sequence model
Step 3 of 4: Bifunctional protein HldE, gene hldE (Ssed_3812), UniProt A8FZZ3, EC 2.7.1.167, 2.7.7.70
  D-glycero-beta-D-manno-heptose 7-phosphate + ATP = D-glycero-beta-D-manno-heptose 1,7-bisphosphate + ADP + H(+) [RHEA:27473]
  D-glycero-beta-D-manno-heptose 1-phosphate + ATP + H(+) = ADP-D-glycero-beta-D-manno-heptose + diphosphate [RHEA:27465]
  Evidence for the pathway: by sequence model

Pathway: ADP-L-glycero-beta-D-manno-heptose biosynthesis (nucleotide-sugar biosynthesis) in Shewanella sediminis (strain HAW-EB3).
